Curated chemical-gene interactions, Comparative Toxicogenomics Database
Organism: Gallus gallus

Effects on cell and tissue processes:
- [AM 251 co-treated with the compound] inhibits the reaction [(3R)-((2,3-dihydro-5-methyl-3-((4-morpholinyl)methyl)pyrrolo-(1,2,3-de)-1,4-benzoxazin-6-yl)(1-naphthalenyl))methanone results in decreased cellular metabolic process], in Embryo, Nonmammalian, Retina, Cells, Cultured (PMID 30838518)
- the compound inhibits the reaction [(3R)-((2,3-dihydro-5-methyl-3-((4-morpholinyl)methyl)pyrrolo-(1,2,3-de)-1,4-benzoxazin-6-yl)(1-naphthalenyl))methanone results in decreased cellular metabolic process], in Embryo, Nonmammalian, Retina, Cells, Cultured (PMID 30838518)

Compound: iodopravadoline (MeSH C094023)
